Organism: Homo sapiens
Source: TRRUST v2
Content: regulatory links found by sentence-based text mining and checked by hand

Activated targets (2):
- BRD2 (bromodomain containing 2): PMID 12600283
- BRD3 (bromodomain containing 3): PMID 12600283

Repressed targets (1):
- E2F3 (E2F transcription factor 3): PMID 16475162, 15137061

Transcription factor: BRD7 (bromodomain containing 7)
